Thiamine diphosphate biosynthesis in Macrococcoides caseolyticum (strain JCSC5402) (Macrococcus caseolyticus)

Class: Cofactor biosynthesis

Member: Thiazole synthase, gene thiG (MCCL_0118), UniProt B9E9B4, EC 2.8.1.10
  [ThiS sulfur-carrier protein]-C-terminal-Gly-aminoethanethioate + 2-iminoacetate + 1-deoxy-D-xylulose 5-phosphate = [ThiS sulfur-carrier protein]-C-terminal Gly-Gly + 2-[(2R,5Z)-2-carboxy-4-methylthiazol-5(2H)-ylidene]ethyl phosphate + 2 H2O + H(+) [RHEA:26297]
  Location: Cytoplasm
  Evidence for the pathway: by sequence model
Member: Probable tRNA sulfurtransferase, gene thiI (MCCL_1386), UniProt B9E7C5, EC 2.8.1.4
  [ThiI sulfur-carrier protein]-S-sulfanyl-L-cysteine + a uridine in tRNA + 2 reduced [2Fe-2S]-[ferredoxin] + ATP + H(+) = [ThiI sulfur-carrier protein]-L-cysteine + a 4-thiouridine in tRNA + 2 oxidized [2Fe-2S]-[ferredoxin] + AMP + diphosphate [RHEA:24176]
  [ThiS sulfur-carrier protein]-C-terminal Gly-Gly-AMP + S-sulfanyl-L-cysteinyl-[cysteine desulfurase] + AH2 = [ThiS sulfur-carrier protein]-C-terminal-Gly-aminoethanethioate + L-cysteinyl-[cysteine desulfurase] + A + AMP + 2 H(+) [RHEA:43340]
  Location: Cytoplasm
  Function: Catalyzes the ATP-dependent transfer of a sulfur to tRNA to produce 4-thiouridine in position 8 of tRNAs, which functions as a near-UV photosensor. Also catalyzes the transfer of sulfur to the sulfur carrier protein ThiS, forming ThiS-thiocarboxylate. This is a step in the synthesis of thiazole, in the thiamine biosynthesis pathway. The sulfur is donated as persulfide by IscS.
  Evidence for the pathway: by sequence model

Sub-pathway: 4-methyl-5-(2-phosphoethyl)-thiazole from 5-(2-hydroxyethyl)-4-methylthiazole
Step 1 of 1: Hydroxyethylthiazole kinase, gene thiM (MCCL_1747), UniProt B9E8D6, EC 2.7.1.50
  5-(2-hydroxyethyl)-4-methylthiazole + ATP = 4-methyl-5-(2-phosphooxyethyl)-thiazole + ADP + H(+) [RHEA:24212]
  Cofactors: Mg(2+)
  Function: Catalyzes the phosphorylation of the hydroxyl group of 4-methyl-5-beta-hydroxyethylthiazole (THZ).
  Evidence for the pathway: by sequence model
